OptFlux repository model AraGEM: NH3 transport
Organism: Arabidopsis thaliana
3 reactions and 2 genes.

reaction | equation | compartment | EC | gene rule | PMID
ammonium transporter, ATAMT1;2 | NH3_c [cytosol] <=> NH3_ext [external] | several | - | AMT1;2 [AT1G64780] | -
ammonium transporter, ATAMT1;2 | NH3_c [cytosol] <=> NH3_m [mitochondrion] | several | - | AMT1;2 [AT1G64780] | -
See genes/transporters worksheet | NH3_c [cytosol] <=> NH3_p [plastid] | several | - | AMT1;5 [AT3G24290] | -

Genes: AMT1;2, AMT1;5